LLGL2 (LLGL scribble cell polarity complex component 2)
Homo sapiens, PhosphoSitePlus regulatory sites

Protein type: Cell cycle regulation
UniProt: Q6P1M3

Modified sites with a known effect (1):
- S653 phosphorylation: LKKSLRQsFRRMRRS | function: intracellular localization | note: localization to cell periiphery and regulation of cell polarization | PMID 12725730
